codeine,2-oxoglutarate:oxygen oxidoreductase (3-O-demethylating)
KEGG reaction R09402

Equation
Codeine + 2-Oxoglutarate + Oxygen <=> Morphine + Formaldehyde + Succinate + CO2

Compounds
  Oxygen (C00007, O2)
  CO2 (C00011, CO2)
  2-Oxoglutarate (C00026, C5H6O5)
  Succinate (C00042, C4H6O4)
  Formaldehyde (C00067, CH2O)
  Morphine (C01516, C17H19NO3)
  Codeine (C06174, C18H21NO3)

Substrate-product pairs
  Morphine / Codeine (RC00392)
  Formaldehyde / Codeine (RC01533)

Pathways
  Isoquinoline alkaloid biosynthesis (map00950)
  Metabolic pathways (map01100)
  Biosynthesis of secondary metabolites (map01110)

Enzymes
  codeine 3-O-demethylase (EC 1.14.11.32)

Orthologs
  codeine 3-O-demethylase (CODM, K14975)

Cross-references
  RHEA: 27416
